Organism: Homo sapiens
EC: 7.2.1.3
Location: Membrane; Multi-pass membrane protein
General function: Involved in cytochrome-b5 reductase activity
Specific function: Secretory vesicle-specific electron transport protein
Domains: Cytochrom_B561 (PF03188)

Associated metabolites:
Heme

Gene Ontology:
Component: membrane part; cell part; intrinsic to membrane; integral to membrane

References:
PMID 14702039, PMID 15489334, PMID 7559396, PMID 7980462

Protein: Cytochrome b561 (gene CYB561, UniProt P49447, HMDBP01760, locus 17q23.3); also called Cytochrome b-561